Organism: Homo sapiens

Ligands in cell-cell communication lists:
ARTN (Artemin): listed by NicheNet v1; predicted
CSF2 (Granulocyte-macrophage colony-stimulating factor): listed by NicheNet v1; predicted
FGF1 (Fibroblast growth factor 1): listed by NicheNet v1; predicted
FGF10 (Fibroblast growth factor 10): listed by NicheNet v1; predicted
FGF16 (Fibroblast growth factor 16): listed by NicheNet v1; predicted
FGF17 (Fibroblast growth factor 17): listed by NicheNet v1; predicted
FGF18 (Fibroblast growth factor 18): listed by NicheNet v1; predicted
FGF19 (Fibroblast growth factor 19): listed by NicheNet v1; predicted
FGF2 (Fibroblast growth factor 2): listed by NicheNet v1; predicted
FGF20 (Fibroblast growth factor 20): listed by NicheNet v1; predicted
FGF22 (Fibroblast growth factor 22): listed by NicheNet v1; predicted
FGF23 (Fibroblast growth factor 23): listed by NicheNet v1; predicted
FGF3 (Fibroblast growth factor 3): listed by NicheNet v1; predicted
FGF4 (Fibroblast growth factor 4): listed by NicheNet v1; predicted
FGF5 (Fibroblast growth factor 5): listed by NicheNet v1; predicted
FGF6 (Fibroblast growth factor 6): listed by NicheNet v1; predicted
FGF7 (Fibroblast growth factor 7): listed by NicheNet v1; predicted
FGF8 (Fibroblast growth factor 8): listed by NicheNet v1; predicted
FGF9 (Fibroblast growth factor 9): listed by NicheNet v1; predicted
GDNF (Glial cell line-derived neurotrophic factor): listed by NicheNet v1; predicted
IL2 (Interleukin-2): listed by NicheNet v1; predicted
IL5 (Interleukin-5): listed by NicheNet v1; predicted
KL (Klotho): listed by NicheNet v1; predicted
NGF (Beta-nerve growth factor): listed by NicheNet v1; predicted
NRTN (Neurturin): listed by NicheNet v1; predicted
PDGFA (Platelet-derived growth factor subunit A): listed by NicheNet v1; predicted
PDGFB (Platelet-derived growth factor subunit B): listed by NicheNet v1; predicted
PSPN (Persephin): listed by NicheNet v1; predicted
RET (Proto-oncogene tyrosine-protein kinase receptor Ret): listed by NicheNet v1; predicted
TNF (Tumor necrosis factor): listed by NicheNet v1; predicted
TNFSF10 (Tumor necrosis factor ligand superfamily member 10): listed by NicheNet v1; predicted
VEGFA (Vascular endothelial growth factor A, long form): listed by NicheNet v1; predicted

Receptor: PIK3CB
Protein name: Phosphatidylinositol 4,5-bisphosphate 3-kinase catalytic subunit beta isoform